A KEGG ortholog group

Pathways:
  Proteasome (map03050)
  Alzheimer disease (map05010)
  Parkinson disease (map05012)
  Amyotrophic lateral sclerosis (map05014)
  Huntington disease (map05016)
  Spinocerebellar ataxia (map05017)
  Prion disease (map05020)
  Pathways of neurodegeneration - multiple diseases (map05022)
  Epstein-Barr virus infection (map05169)

Functional classification:
  KEGG Orthology (KO) > Brite Hierarchies > Protein families: genetic information processing > Proteasome
  Proteasome > Eukaryotic proteasome > Regulatory particles > PA700 (19S proteasome) > ATPase subunits

Name of this ortholog: 26S proteasome regulatory subunit T3
KEGG ortholog K03063
Symbol: PSMC4, RPT3

Genes in model organisms:
  Homo sapiens (human): PSMC4
  Mus musculus (house mouse): Psmc4
  Drosophila melanogaster (fruit fly): Rpt3, Rpt3R
  Caenorhabditis elegans (nematode): rpt-3
  Saccharomyces cerevisiae (budding yeast): RPT3
  Arabidopsis thaliana (thale cress): RPT3
  Rattus norvegicus (rat): Psmc4
  Danio rerio (zebrafish): psmc4
  Schizosaccharomyces pombe (fission yeast): rpt3
  Oryza sativa japonica (Japanese rice): 107276037, 4329182

Cross-references:
  COG: COG1222

References:
  Dubiel W et al. Tat-binding protein 7 is a subunit of the 26S protease. Biol Chem Hoppe Seyler 375:237-40 (1994) PMID:8060531
